Relations of Homo sapiens ZNF469 in Comparative Toxicogenomics Database, through Pathway Commons
Pathway Commons computed the links between genes from records about chemicals. Many just mean that two genes share a chemical or a treatment in the cited papers.

ZNF469 has its expression controlled by TGFB1 [PMID 30165855].
ZNF469 is affected by 1-chloro-2,4-dinitrobenzene; 17beta-estradiol [PMID 22574217, 30165855, 31614463]; N(alpha)-methyl-L-tryptophan [PMID 31054353]; Resveratrol [PMID 23557933]; all-trans-retinoic acid [PMID 23724009]; antimycin A [PMID 33512557]; benzo[a]pyrene [PMID 27901495]; benzo[a]pyrene diol epoxide I [PMID 20382639]; butanal [PMID 26079696]; calcitriol [PMID 26485663]; cisplatin [PMID 27392435]; doxorubicin [PMID 29803840]; formaldehyde [PMID 28937961]; iron dichloride [PMID 35984750]; paracetamol [PMID 22230336]; sodium arsenite [PMID 25879800, 29301061]; sunitinib [PMID 31533062]; valproic acid [PMID 29154799].